Type: phenotype
Organism: Homo sapiens

Curated causal relations that act on it:
SPI1 (Transcription factor PU.1) up-regulates the activity of [this phenotype] (indirect).
  Evidence (PMID 10203717; Mus musculus): PU.1 regulates the expression of several genes, including those encoding immunoglobulins, receptors and enzymes. The expression of these genes is crucial for macrophage and B-cell differentiation and for the functional activity of neutrophils.

XBP1 (X-box-binding protein 1) up-regulates the activity of [this phenotype] (indirect).
  Evidence (PMID 11460154; Homo sapiens, plasma cell): XBP-1 is the only transcription factor known to be selectively and specifically required for the terminal differentiation of B lymphocytes to plasma cells.

Regulated entity: B-Lymphocyte_diff
Identifier: SIGNOR-PH113